Maneb
Rattus norvegicus, Comparative Toxicogenomics Database, MeSH D008344

Maneb results in increased expression of mRNA:
- Cyp1a1, Cyp2e1, Gsta3, Gsta4 (PMID 20888808)
- Il1b, Nos2, Tnf (PMID 23159886)
- Cdkn2a, Rb1 (PMID 29859004)

Maneb results in increased expression of protein:
- Cyp1a1, Cyp2e1, Gsta4 (PMID 20888808)
- Ddit4 (PMID 24764117)
- Hmox1 (PMID 15527874)

Maneb results in increased activity of protein:
- Cyp1a1, Cyp2e1, Gsta4 (PMID 20888808)
- Gclc (PMID 15527874)

Maneb results in decreased activity of protein:
- Aldh2, Aldh5a1 (PMID 17010440)
- Cyp2e1 (PMID 11043497)

Maneb results in decreased expression of protein:
- Ache (PMID 3868355)

Maneb results in increased expression of:
- Cd34 (PMID 25803990)

Maneb results in decreased expression of:
- Kit (PMID 25803990)

Interactions in context:
- [Paraquat co-treated with Maneb] results in decreased expression of BDNF mRNA (PMID 27460631, 33368748)
- [Paraquat co-treated with Maneb] results in decreased expression of BDNF protein (PMID 27460631, 33368748)
- Taurine inhibits the reaction [[Paraquat co-treated with Maneb] results in decreased expression of BDNF mRNA] (PMID 33368748)
- Taurine inhibits the reaction [[Paraquat co-treated with Maneb] results in decreased expression of BDNF protein] (PMID 33368748)
- [Paraquat co-treated with Maneb] results in decreased expression of CAMP mRNA (PMID 27460631)
- [Maneb co-treated with Paraquat] results in increased expression of CAT mRNA (PMID 29859004)
- [Maneb co-treated with Paraquat] results in decreased expression of CCND1 mRNA (PMID 29859004)
- [Maneb co-treated with Paraquat] results in decreased expression of CCND2 mRNA (PMID 29859004)
- [Maneb co-treated with Paraquat] results in increased expression of CDKN2A mRNA (PMID 29859004)
- [Paraquat co-treated with Maneb] results in decreased expression of and results in decreased phosphorylation of CREB1 protein (PMID 33368748)
- [Paraquat co-treated with Maneb] results in decreased expression of CREB1 mRNA (PMID 27460631, 33368748)
- [Paraquat co-treated with Maneb] results in decreased expression of CREB1 protein (PMID 27460631)
- [Paraquat co-treated with Maneb] results in decreased expression of CREB1 protein modified form (PMID 27460631)
- Taurine inhibits the reaction [[Paraquat co-treated with Maneb] results in decreased expression of and results in decreased phosphorylation of CREB1 protein] (PMID 33368748)
- Taurine inhibits the reaction [[Paraquat co-treated with Maneb] results in decreased expression of CREB1 mRNA] (PMID 33368748)
- Acetylcysteine inhibits the reaction [[Paraquat co-treated with Maneb] results in increased expression of and results in increased activity of CYP1A2 protein] (PMID 23159886)
- Acetylcysteine inhibits the reaction [[Paraquat co-treated with Maneb] results in increased expression of CYP1A2 mRNA] (PMID 23159886)
- [Paraquat co-treated with Maneb] results in increased expression of and results in increased activity of CYP1A2 protein (PMID 23159886)
- [Paraquat co-treated with Maneb] results in increased expression of CYP1A2 mRNA (PMID 23159886)
- Silymarin inhibits the reaction [[Paraquat co-treated with Maneb] results in increased expression of and results in increased activity of CYP1A2 protein] (PMID 23159886)
- Silymarin inhibits the reaction [[Paraquat co-treated with Maneb] results in increased expression of CYP1A2 mRNA] (PMID 23159886)
- Acetylcysteine inhibits the reaction [[Maneb co-treated with Paraquat] results in increased expression of and results in increased activity of CYP2E1 protein] (PMID 23159886)
- Acetylcysteine inhibits the reaction [Maneb results in increased expression of and results in increased activity of CYP2E1 protein] (PMID 23159886)
- Acetylcysteine inhibits the reaction [Maneb results in increased expression of CYP2E1 mRNA] (PMID 23159886)
- Acetylcysteine inhibits the reaction [[Paraquat co-treated with Maneb] results in increased expression of CYP2E1 mRNA] (PMID 23159886)
- [Maneb co-treated with Paraquat] results in increased expression of and results in increased activity of CYP2E1 protein (PMID 23159886)
- [Maneb co-treated with Paraquat] results in increased expression of CYP2E1 mRNA (PMID 23159886)
- Maneb results in increased expression of and results in increased activity of CYP2E1 protein (PMID 23159886)
- Silymarin inhibits the reaction [[Maneb co-treated with Paraquat] results in increased expression of and results in increased activity of CYP2E1 protein] (PMID 23159886)
- Silymarin inhibits the reaction [Maneb results in increased expression of and results in increased activity of CYP2E1 protein] (PMID 23159886)
- Silymarin inhibits the reaction [Maneb results in increased expression of CYP2E1 mRNA] (PMID 23159886)
- Silymarin inhibits the reaction [[Paraquat co-treated with Maneb] results in increased expression of CYP2E1 mRNA] (PMID 23159886)
- [Paraquat co-treated with Maneb] results in decreased expression of FOS mRNA (PMID 27460631, 33368748)
- [Paraquat co-treated with Maneb] results in decreased expression of FOS protein (PMID 27460631, 33368748)
- Taurine inhibits the reaction [[Paraquat co-treated with Maneb] results in decreased expression of FOS mRNA] (PMID 33368748)
- Taurine inhibits the reaction [[Paraquat co-treated with Maneb] results in decreased expression of FOS protein] (PMID 33368748)
- [Maneb co-treated with Paraquat] results in increased expression of GPX1 mRNA (PMID 29859004)
- [Acetylcysteine co-treated with Paraquat co-treated with Maneb] results in increased activity of GSR protein (PMID 23159886)
- [Silymarin co-treated with Maneb] results in increased activity of GSR protein (PMID 23159886)
- [Silymarin co-treated with Paraquat co-treated with Maneb] results in increased activity of GSR protein (PMID 23159886)
- Acetylcysteine promotes the reaction [Maneb results in increased expression of and results in increased activity of GSTA4 protein] (PMID 23159886)
- Acetylcysteine promotes the reaction [Maneb results in increased expression of GSTA4 mRNA] (PMID 23159886)
- Acetylcysteine promotes the reaction [[Paraquat co-treated with Maneb] results in increased expression of and results in increased activity of GSTA4 protein] (PMID 23159886)
- Acetylcysteine promotes the reaction [[Paraquat co-treated with Maneb] results in increased expression of GSTA4 mRNA] (PMID 23159886)
- Maneb results in increased expression of and results in increased activity of GSTA4 protein (PMID 23159886)
- [Paraquat co-treated with Maneb] results in increased expression of and results in increased activity of GSTA4 protein (PMID 23159886)
- [Paraquat co-treated with Maneb] results in increased expression of GSTA4 mRNA (PMID 23159886)
- Silymarin promotes the reaction [Maneb results in increased expression of and results in increased activity of GSTA4 protein] (PMID 23159886)
- Silymarin promotes the reaction [Maneb results in increased expression of GSTA4 mRNA] (PMID 23159886)
- Silymarin promotes the reaction [[Paraquat co-treated with Maneb] results in increased expression of and results in increased activity of GSTA4 protein] (PMID 23159886)
- Silymarin promotes the reaction [[Paraquat co-treated with Maneb] results in increased expression of GSTA4 mRNA] (PMID 23159886)
- Acetylcysteine inhibits the reaction [[Paraquat co-treated with Maneb] results in increased expression of IL1B mRNA] (PMID 23159886)
- [Paraquat co-treated with Maneb] results in increased expression of IL1B mRNA (PMID 23159886)
- Silymarin inhibits the reaction [Maneb results in increased expression of IL1B mRNA] (PMID 23159886)
- Silymarin inhibits the reaction [[Paraquat co-treated with Maneb] results in increased expression of IL1B mRNA] (PMID 23159886)
- [Paraquat co-treated with Maneb] results in decreased expression of JUN mRNA (PMID 27460631, 33368748)
- [Paraquat co-treated with Maneb] results in decreased expression of JUN protein (PMID 27460631, 33368748)
- Taurine inhibits the reaction [[Paraquat co-treated with Maneb] results in decreased expression of JUN mRNA] (PMID 33368748)
- Taurine inhibits the reaction [[Paraquat co-treated with Maneb] results in decreased expression of JUN protein] (PMID 33368748)
- Acetylcysteine inhibits the reaction [[Paraquat co-treated with Maneb] results in increased expression of NOS2 mRNA] (PMID 23159886)
- [Paraquat co-treated with Maneb] results in increased expression of NOS2 mRNA (PMID 23159886)
- Silymarin inhibits the reaction [Maneb results in increased expression of NOS2 mRNA] (PMID 23159886)
- Silymarin inhibits the reaction [[Paraquat co-treated with Maneb] results in increased expression of NOS2 mRNA] (PMID 23159886)
- [Paraquat co-treated with Maneb] results in decreased expression of NR4A2 mRNA (PMID 29152652)
- [Paraquat co-treated with Maneb] results in decreased expression of NR4A2 protein (PMID 29152652)
- [Paraquat co-treated with Maneb] results in decreased expression of PDYN (PMID 24376148)
- [Paraquat co-treated with Maneb] results in increased expression of PNOC (PMID 24376148)
- [Paraquat co-treated with Maneb] results in decreased expression of PRKACA mRNA (PMID 27460631, 33368748)
- [Paraquat co-treated with Maneb] results in decreased expression of PRKACA protein (PMID 27460631)
- Taurine inhibits the reaction [[Paraquat co-treated with Maneb] results in decreased expression of PRKACA mRNA] (PMID 33368748)
- Acetylcysteine inhibits the reaction [[Maneb co-treated with Paraquat] results in increased expression of RB1 mRNA] (PMID 29859004)
- Acetylcysteine inhibits the reaction [Maneb results in increased expression of RB1 mRNA] (PMID 29859004)
- [Maneb co-treated with Paraquat] results in increased expression of RB1 mRNA (PMID 29859004)
- [Maneb co-treated with Paraquat] results in increased expression of SOD1 mRNA (PMID 29859004)
- [Paraquat co-treated with Maneb] results in decreased expression of TH (PMID 24376148)
- [Paraquat co-treated with Maneb] results in decreased expression of TH mRNA (PMID 29152652)
- [Paraquat co-treated with Maneb] results in decreased expression of TH protein (PMID 29152652)
- Acetylcysteine inhibits the reaction [[Paraquat co-treated with Maneb] results in increased expression of TNF mRNA] (PMID 23159886)
- [Paraquat co-treated with Maneb] results in increased expression of TNF mRNA (PMID 23159886)
- Silymarin inhibits the reaction [Maneb results in increased expression of TNF mRNA] (PMID 23159886)
- Silymarin inhibits the reaction [[Paraquat co-treated with Maneb] results in increased expression of TNF mRNA] (PMID 23159886)
- [Paraquat co-treated with Maneb] results in decreased expression of WNT1 mRNA (PMID 29152652)
- [Paraquat co-treated with Maneb] results in decreased expression of WNT1 protein (PMID 29152652)
- [Paraquat co-treated with Maneb] results in increased expression of WNT5A mRNA (PMID 29152652)
- [Paraquat co-treated with Maneb] results in increased expression of WNT5A protein (PMID 29152652)

Effects on cell and tissue processes:
- Maneb results in decreased aldehyde dehydrogenase [NAD(P)+] activity, in Substantia Nigra, Neurons (PMID 24491970)
- [Paraquat co-treated with Maneb] results in increased apoptotic chromosome condensation, in Hippocampus, Neurons (PMID 33368748)
- Taurine inhibits the reaction [[Paraquat co-treated with Maneb] results in increased apoptotic chromosome condensation], in Hippocampus, Neurons (PMID 33368748)
- [Paraquat co-treated with Maneb] results in increased apoptotic process, in Mesencephalon, Cells, Cultured (PMID 23985028)
- [Paraquat co-treated with Maneb] affects behavioral fear response (PMID 33368748)
- Taurine inhibits the reaction [[Paraquat co-treated with Maneb] affects behavioral fear response] (PMID 33368748)
- [Paraquat co-treated with Maneb] affects cAMP metabolic process, in Serum (PMID 27460631, 33368748)
- [Paraquat co-treated with Maneb] affects cAMP metabolic process, in Hippocampus (PMID 27460631, 33368748)
- [[Paraquat co-treated with Maneb] affects cAMP metabolic process] which results in decreased abundance of Cyclic AMP, in Serum (PMID 27460631, 33368748)
- [[Paraquat co-treated with Maneb] affects cAMP metabolic process] which results in decreased abundance of Cyclic AMP, in Hippocampus (PMID 27460631, 33368748)
- Taurine inhibits the reaction [[[Paraquat co-treated with Maneb] affects cAMP metabolic process] which results in decreased abundance of Cyclic AMP], in Serum (PMID 33368748)
- Taurine inhibits the reaction [[[Paraquat co-treated with Maneb] affects cAMP metabolic process] which results in decreased abundance of Cyclic AMP], in Hippocampus (PMID 33368748)
- [Maneb co-treated with 1-Methyl-4-phenylpyridinium] results in increased cell death, in PC12 Cells (PMID 23744253)
- SN50 peptide inhibits the reaction [[Maneb co-treated with 1-Methyl-4-phenylpyridinium] results in increased cell death], in PC12 Cells (PMID 23744253)
- Acetylcysteine inhibits the reaction [[Maneb co-treated with Paraquat] results in decreased cell population proliferation], in Embryo, Mammalian, Neural Stem Cells, Cells, Cultured (PMID 29859004)
- DDIT4 mutant form inhibits the reaction [Maneb results in decreased cell population proliferation], in PC12 Cells (PMID 24764117)
- [Maneb co-treated with 1-Methyl-4-phenylpyridinium] results in decreased cell population proliferation, in PC12 Cells (PMID 23744253)
- [Maneb co-treated with Paraquat] results in decreased cell population proliferation, in Embryo, Mammalian, Neural Stem Cells, Cells, Cultured (PMID 29859004)
- Maneb promotes the reaction [1-Methyl-4-phenylpyridinium results in decreased cell population proliferation], in PC12 Cells (PMID 24764117)
- Maneb results in decreased cell population proliferation, in PC12 Cells (PMID 24764117)
- SN50 peptide inhibits the reaction [[Maneb co-treated with 1-Methyl-4-phenylpyridinium] results in decreased cell population proliferation], in PC12 Cells (PMID 23744253)
- Maneb results in increased cellular response to DNA damage stimulus, in PC12 Cells (PMID 24764117)
- [Paraquat co-treated with Maneb] affects eating behavior (PMID 33368748)
- [Paraquat co-treated with Maneb] results in decreased endoplasmic reticulum organization, in Hippocampus, Neurons, Endoplasmic Reticulum (PMID 33368748)
- Taurine inhibits the reaction [[Paraquat co-treated with Maneb] results in decreased endoplasmic reticulum organization], in Hippocampus, Neurons, Endoplasmic Reticulum (PMID 33368748)
- [Paraquat co-treated with Maneb] results in decreased Golgi organization, in Hippocampus, Neurons, Golgi Apparatus (PMID 33368748)
- Taurine inhibits the reaction [[Paraquat co-treated with Maneb] results in decreased Golgi organization], in Hippocampus, Neurons, Golgi Apparatus (PMID 33368748)
- [Paraquat co-treated with Maneb] affects memory (PMID 33368748)
- Taurine inhibits the reaction [[Paraquat co-treated with Maneb] affects memory] (PMID 33368748)
- [Paraquat co-treated with Maneb] results in decreased mitochondrion organization, in Hippocampus, Neurons, Mitochondria (PMID 33368748)
- Taurine inhibits the reaction [[Paraquat co-treated with Maneb] results in decreased mitochondrion organization], in Hippocampus, Neurons, Mitochondria (PMID 33368748)
- [Paraquat co-treated with Maneb] results in increased neuron death, in Hippocampus, Neurons (PMID 33368748)
- Taurine inhibits the reaction [[Paraquat co-treated with Maneb] results in increased neuron death], in Hippocampus, Neurons (PMID 33368748)
- Acetylcysteine inhibits the reaction [[Maneb co-treated with Paraquat] results in increased reactive oxygen species biosynthetic process], in Embryo, Mammalian, Neural Stem Cells, Cells, Cultured (PMID 29859004)
- [Maneb co-treated with Paraquat] results in increased reactive oxygen species biosynthetic process, in Embryo, Mammalian, Neural Stem Cells, Cells, Cultured (PMID 29859004)
- [Paraquat co-treated with Maneb] results in increased ribosome disassembly, in Hippocampus, Neurons, Ribosomes (PMID 33368748)
- Taurine inhibits the reaction [[Paraquat co-treated with Maneb] results in decreased ribosome disassembly], in Hippocampus, Neurons, Ribosomes (PMID 33368748)
- [Paraquat co-treated with Maneb] results in decreased synapse organization, in Hippocampus, Neurons, Synapses (PMID 33368748)
- Taurine inhibits the reaction [[Paraquat co-treated with Maneb] results in decreased synapse organization], in Hippocampus, Neurons, Synapses (PMID 33368748)
